Regulon: TyrR regulon
Organism: Haemophilus parasuis SH0165
Source: RegPrecise 3
Regulator type: Transcription factor
Regulation mode: activator (repressor)
Size: 5 genes in 4 operons
Method: comparative genomics reconstruction; positions are relative to the first gene's start codon
Biological process: Aromatic amino acid metabolism
Effector: Tyrosine; Phenylalanine
Regulator family: TyrR
Regulator locus tag: HAPS_1204
Regulog: TyrR - Pasteurellales

Regulated operons:
- tyrP. Site: TTGTAAAAGAAAGTTTACTA at -174 (score 5.2). Genes: tyrP (HAPS_0526): Tyrosine-specific transport protein.
- tyrP. Site: GTGTAATTATTTTTTTACAT at -89 (score 5.6). Genes: tyrP (HAPS_0525): Tyrosine-specific transport protein.
- aroF-tyrA. Site: CTGTATTGATTTTTTTACAA at -35 (score 4.8). Genes: aroF (HAPS_1274): 2-keto-3-deoxy-D-arabino-heptulosonate-7-phosphate synthase (EC 2.5.1.54); tyrA (HAPS_1273): Chorismate mutase I (EC 5.4.99.5) / Cyclohexadienyl dehydrogenase (EC 1.3.1.12)(EC 1.3.1.43).
- tyrR. Site: TTGTAAACAAAAATTTCCAA at -84 (score 6.1). Genes: tyrR (HAPS_1204): Transcriptional regulator of aromatic amino acid biosynthesis.
